Pathway: pentose phosphate pathway
Organism: Bordetella petrii (strain ATCC BAA-461 / DSM 12804 / CCUG 43448 / CIP 107267 / Se-1111R)

Class: Carbohydrate degradation

Sub-pathway: D-ribose 5-phosphate from D-ribulose 5-phosphate (non-oxidative stage)
Step 1 of 1: Ribose-5-phosphate isomerase A, gene rpiA (Bpet1957), UniProt A9IJV4, EC 5.3.1.6
  aldehydo-D-ribose 5-phosphate = D-ribulose 5-phosphate [RHEA:14657]
  Evidence for the pathway: by sequence model

Sub-pathway: D-glyceraldehyde 3-phosphate and beta-D-fructose 6-phosphate from D-ribose 5-phosphate and D-xylulose 5-phosphate (non-oxidative stage)
Step 2 of 3: Transaldolase, gene tal (Bpet3545), UniProt A9HYZ1, EC 2.2.1.2
  D-sedoheptulose 7-phosphate + D-glyceraldehyde 3-phosphate = D-erythrose 4-phosphate + beta-D-fructose 6-phosphate [RHEA:17053]
  Location: Cytoplasm
  Evidence for the pathway: by sequence model
